Relations of Homo sapiens KEAP1 in PhosphoSitePlus, through Pathway Commons

KEAP1 has its phosphorylation controlled by PRKCE [PMID 24127568].